EC 3.4.17.1: carboxypeptidase A (BRENDA) (part 3 of 5)
Reaction: release of a C-terminal amino acid, but little or no action with -Asp, -Glu, -Arg, -Lys or -Pro

Park, J.D.; Kim, D.H.; Kim, S.J.; Woo, J.R.; Ryu, S.E. Sulfamide-based inhibitors for carboxypeptidase A. Novel type transition state analogue inhibitors for zinc proteases (2002), J. Med. Chem., 45, 5295-5302.
Organisms: Bos taurus
Protein: CPA1 (P00730)
Substrates and products: O-(trans-p-chlorocinnamoyl)-L-phenyllactic acid + H2O -> ?
Inhibitors (-): (R)-2-benzyl-3-(N-sulfamoyl)aminopropanoic acid; (R)-N-sulfamoylphenylalanine; (S)-2-benzyl-3-(N-sulfamoyl)aminopropanoic acid; (S)-N-(N-benzylsulfamoyl)phenylalanine; (S)-N-(N-isopropylsulfamoyl)phenylalanine; (S)-N-(N-methylsulfamoiyl)phenylalanine; (S)-N-(N-phenylethylsulfamoyl)phenylalanine; (S)-N-methyl-N-sulfamoylphenylalanine; (S)-N-sulfamoylphenylalanine benzyl ester (pH 7.5)
Ki: 0.00065 mM for (S)-N-sulfamoylphenylalanine benzyl ester (pH 7.5); 0.035 mM for (S)-N-(N-benzylsulfamoyl)phenylalanine (pH 7.5); 0.18 mM for (S)-N-(N-methylsulfamoiyl)phenylalanine (pH 7.5); 0.18 mM for (S)-N-(N-phenylethylsulfamoyl)phenylalanine (pH 7.5); 0.47 mM for (R)-N-sulfamoylphenylalanine (pH 7.5); 0.61 mM for (S)-N-(N-isopropylsulfamoyl)phenylalanine (pH 7.5); 1.4 mM for (R)-2-benzyl-3-(N-sulfamoyl)aminopropanoic acid (pH 7.5); 2.9 mM for (S)-2-benzyl-3-(N-sulfamoyl)aminopropanoic acid (pH 7.5); 3.5 mM for (S)-N-methyl-N-sulfamoylphenylalanine (pH 7.5)
Source tissue: pancreas
Crystal structure: complex of enzyme with the inhibitor (S)-N-sulfamoylphenylalaninecrystals are grown by the microdialysis method by equilibrating the protein-inhibitor complex in a solution of 1.2 M LiCl and 20 mM Tris-HCl buffer (pH 7.5) against a reservoir containing 0.2 M LiCl and 20 mM Tris-HCl buffer (pH 7.5)

Park, J.D.; Kim, D.H. Cysteine derivatives as inhibitors for carboxypeptidase A: synthesis and structure-activity relationships (2002), J. Med. Chem., 45, 911-918.
Organisms: Bos taurus
Substrates and products: hippuryl-L-Phe + H2O -> hippuric acid + Phe
Inhibitors (-): (2E)-2-mercapto-3-phenylacrylic acid; (2E)-2-mercapto-4-phenylbut-2-enoic acid; (2E)-2-mercapto-5-phenylpent-2-enoic acid; (R)-N-benzylcysteine; (R)-N-cyclohexylcysteine; (R)-N-isopropylcysteine; (R)-N-phenethylcysteine; (S)-N-benzylcysteine; (S)-N-cyclohexylcysteine; (S)-N-isopropylcysteine; (S)-N-phenethylcysteine; anilino(mercapto)acetic acid; D-Cys; L-Cys; mercapto(methylamino)acetic acid; rac-2-(mercaptomethyl)-3-cyclohexylpropanoic acid; rac-2-(mercaptomethyl)-4-methylpentanoic acid; rac-2-(mercaptomethyl)-6-phenylhexanoic acid; rac-N-(1-naphthylmethyl)cysteine; rac-N-(cyclohexylmethyl)cysteine; rac-N-(p-methoxy)benzylcysteine; rac-N-benzyl-N-methylcysteine; rac-N-benzylcysteine; rac-N-cyclohexylcysteine; rac-N-ethylcysteine; rac-N-isobutylcysteine; rac-N-isopropylcysteine; rac-N-phenethylcysteine; rac-N-phenylpropylcysteine; rac-N-propylcysteine
Ki: 0.00001 mM for (2E)-2-mercapto-3-phenylacrylic acid (pH 7.5, 25°C); 0.000055 mM for (S)-N-phenethylcysteine (pH 7.5, 25°C); 0.000065 mM for rac-N-phenethylcysteine (pH 7.5, 25°C); 0.00016 mM for rac-2-(mercaptomethyl)-4-methylpentanoic acid (pH 7.5, 25°C); 0.00019 mM for (S)-N-benzylcysteine (pH 7.5, 25°C); 0.00027 mM for rac-N-benzylcysteine (pH 7.5, 25°C); 0.00056 mM for (S)-N-isopropylcysteine (pH 7.5, 25°C); 0.00061 mM for (R)-N-phenethylcysteine (pH 7.5, 25°C); 0.00081 mM for rac-N-(1-naphthylmethyl)cysteine (pH 7.5, 25°C); 0.00085 mM for rac-N-(p-methoxy)benzylcysteine (pH 7.5, 25°C); 0.0011 mM for rac-N-isopropylcysteine (pH 7.5, 25°C); 0.0013 mM for rac-N-phenylpropylcysteine (pH 7.5, 25°C); 0.0013 mM for rac2-(mercaptomethyl)-6-phenylhexanoic acid (pH 7.5, 25°C); 0.00135 mM for (2E)-2-mercapto-5-phenylpent-2-enoic acid (pH 7.5, 25°C); 0.0014 mM for rac-N-ethylcysteine (pH 7.5, 25°C); 0.0021 mM for (2E)-2-mercapto-4-phenylbut-2-enoic acid (pH 7.5, 25°C); 0.0023 mM for D-Cys (pH 7.5, 25°C); 0.00235 mM for rac-2-(mercaptomethyl)-3-cyclohexylpropanoic acid (pH 7.5, 25°C); 0.0024 mM for mercapto(methylamino)acetic acid (pH 7.5, 25°C); 0.0029 mM for (R)-N-isopropylcysteine (pH 7.5, 25°C); 0.0029 mM for (S)-N-cyclohexylcysteine (pH 7.5, 25°C); 0.0055 mM for anilino(mercapto)acetic acid; 0.0056 mM for rac-N-propylcysteine (pH 7.5, 25°C); 0.0075 mM for rac-N-isobutylcysteine (pH 7.5, 25°C); 0.0079 mM for (R)-N-cyclohexylcysteine (pH 7.5, 25°C); 0.0094 mM for rac-N-(cyclohexylmethyl)cysteine (pH 7.5, 25°C); 0.0096 mM for rac-N-cyclohexylcysteine (pH 7.5, 25°C); 0.012 mM for rac-N-benzyl-N-methylcysteine (pH 7.5, 25°C); 0.033 mM for (R)-N-benzylcysteine (pH 7.5, 25°C); 0.35 mM for L-Cys (pH 7.5, 25°C)
Source tissue: pancreas

Chung, S.J.; Chung, S.; Lee, H.S.; Kim, E.J.; Oh, K.S.; Choi, H.S.; Kim, K.S.; Kim, Y.J.; Hahn, J.H.; Kim, D.H. Mechanistic insight into the inactivation of carboxypeptidase A by alpha-benzyl-2-oxo-1,3-oxazolidine-4-acetic acid, a novel type of irreversible inhibitor for carboxypeptidase A with no stereospecificity (2001), J. Org. Chem., 66, 6462-6471.
Organisms: Bos taurus
Substrates and products: hippuryl-L-Phe + H2O -> hippuric acid + Phe
Inhibitors (-): alpha-benzyl-2-oxo-1,3-oxazolidine-4-acetic acid (all four stereoisomers inhibit in a time dependent manner, inhibited enzyme does not regain its enzymatic activity upon dialysis, inactivation is prevented by 2-benzylsuccinic acid); alpha-benzyl-2-oxo-1,3-oxazolidine-5-acetic acid (irreversible)

Robertson, A.J.; Conrad, V.; Moraes, G. Stabilization of carboxypeptidases in acid extracts of ovine pancreas (2004), Process Biochem., 39, 615-621.
Organisms: Ovis aries
Source tissue: pancreas
Names used: CPA

Shimada, H.; Funakoshi, T.; Waalkes, M.P. Acute, nontoxic cadmium exposure inhibits pancreatic protease activities in the mouse (2000), Toxicol. Sci., 53, 474-480.
Organisms: Mus musculus
Inhibitors (-): Cd2+ (decreases carboxypeptidase A activity probably due to the direct inhibition by the metal)
Source tissue: pancreas

Shibata, T.; Motomura, J.; Yamaguchi, K.; Kiriyama, T.; Fujii, A.; Hama, Y.; Nakamura, T. Distribution of digestive enzymes in the rabbitfish Siganus fuscescens (2005), ITE Lett. Batteries New Technol. Med., 6, 368-371.
Organisms: Siganus fuscescens
Source tissue: alimentary canal
Organism: rabbitfish

Laethem, R.M.; Blumenkopf, T.A.; Cory, M.; Elwell, L.; Moxham, C.P.; Ray, P.H.; Walton, L.M.; Smith, G.K. Expression and characterization of human pancreatic preprocarboxypeptidase A1 and preprocarboxypeptidase A2 (1996), Arch. Biochem. Biophys., 332, 8-18.
Organisms: Homo sapiens
Substrates and products: hippuryl-DL-phenyllactate + H2O -> hippuric acid + DL-phenyllactate; hippuryl-L-phenylalanine + H2O -> hippuric acid + L-phenylalanine; methotrexate-alpha-(1-naphthyl)alanine + H2O -> methotrexate + (1-naphthyl)alanine (low activity); methotrexate-alpha-phenylalanine + H2O -> methotrexate + phenylalanine (high activity)
KM: 0.0043 mM for methotrexate-alpha-phenylalanine (pH 7.4, 25°C, recombinant enzyme); 0.065 mM for methotrexate-alpha-(1-naphthyl)alanine (pH 7.4, 25°C, recombinant enzyme); 0.075 mM for hippuryl-L-phenylalanine (pH 7.4, 25°C, recombinant enzyme)
kcat: 0.09 s-1 for methotrexate-alpha-(1-naphthyl)alanine (pH 7.4, 25°C, recombinant enzyme); 1.9 s-1 for methotrexate-alpha-phenylalanine (pH 7.4, 25°C, recombinant enzyme); 4.3 s-1 for hippuryl-L-phenylalanine (pH 7.4, 25°C, recombinant enzyme)
Specific activity: catalytic efficency of the purified recombinant enzyme; 7.2 µmol/min/mg (purified recombinant enzyme, substrate hippuryl-L-phenylalanine); 850 µmol/min/mg (purified recombinant enzyme, substrate hippuryl-L-phenyllactate)
Source tissue: pancreas
Post-translational modification: proteolytic modification (the proCPA1 is activated by cleavage by trypsin, the mature enzyme shows 115fold higher activity than the pro-enzyme)
Subunits: x * 47140, prepro-CPA1, sequence calculation, x * 34000, recombinant mature CPA1, SDS-PAGE, x * 42000, recombinant proCPA1, SDS-PAGE
Molecular weight: 34000 Da (x * 47140, prepro-CPA1, sequence calculation, x * 34000, recombinant mature CPA1, SDS-PAGE, x * 42000, recombinant proCPA1, SDS-PAGE); 42000 Da (x * 47140, prepro-CPA1, sequence calculation, x * 34000, recombinant mature CPA1, SDS-PAGE, x * 42000, recombinant proCPA1, SDS-PAGE); 47140 Da (x * 47140, prepro-CPA1, sequence calculation, x * 34000, recombinant mature CPA1, SDS-PAGE, x * 42000, recombinant proCPA1, SDS-PAGE)
pH optimum: 7.4 (assay at)
Temperature optimum: 25 °C (assay at)
Thermal stability: 60 °C (half-life of purified recombinant CPA2 is 24 min, and 8fold longer than for CPA1)
Cloning: DNA and amino acid sequence determination and analysis, expression of the pro-CPA1 in Saccharomyces cerevisiae
Purification: recombinant pro-CPA1 from Saccharomyces cerevisiae by anion exchange and hydrophobic interaction chromatography and another step of anion exchange chromatography followed by dialsis and gel filtration, to homogeneity
Names used: CPA1

Uratani, Y.; Takiguchi-Hayashi, K.; Miyasaka, N.; Sato, M.; Jin, M.; Arimatsu, Y. Latexin, a carboxypeptidase A inhibitor, is expressed in rat peritoneal mast cells and is associated with granular structures distinct from secretory granules and lysosomes (2000), Biochem. J., 346, 817-826.
Organisms: Rattus norvegicus
Protein: male wistar rat
Inhibitors (-): latexin (a carboxypeptidase A inhibitor protein, inhibits mast-cell CPA, CPA1, and CPA2, is associated with granular structures distinct from secretory granules and lysosomes in peritoneal mast cells, purification from and expression analysis in peritoneal mast cell granules, overview; a carboxypeptidase A inhibitor protein, inhibits mast-cell CPA, CPA1, and CPA2, is associated with intracellular granular structures distinct from MCCPA- and histamine-containing secretory granules and lysosomes in peritoneal mast cells, purification from and expression analysis in peritoneal mast cell granules, overview)
Localisation: extracellular; MCCPA subcellular localization, overview; secretory granule (MCCPA- and histamine-containing secretory granules from mast cells)
Source tissue: cerebral cortex; mast cell (peritoneal); mast cell (peritoneal, MCCPA localization analysis); neuron; serum
Names used: CPA1; mast-cell CPA; MCCPA

Arolas, J.L.; Lorenzo, J.; Rovira, A.; Vendrell, J.; Aviles, F.X.; Ventura, S. Secondary binding site of the potato carboxypeptidase inhibitor. Contribution to its structure, folding, and biological properties (2004), Biochemistry, 43, 7973-7982.
Organisms: Bos taurus
Substrates and products: N-(4-methoxyphenylazoformyl)-L-phenylalanine + H2O -> ?
Inhibitors (-): potato carboxypeptidase inhibitor (i.e. PCI, wild-type and several mutants, oxidative folding, hydrogen exchange, and conformational stability, overview, secondary contact binding site structure and mechanism dependent, recombinant expression of the inhibitor protein in Escherichia coli, overview, steady-state binding kinetics)
Ki: 0.0000014 mM for potato carboxypeptidase inhibitor mutant S30A (pH 7.5); 0.0000015 mM for potato carboxypeptidase inhibitor mutant N29A (pH 7.5); 0.0000016 mM for wild-type potato carboxypeptidase inhibitor (pH 7.5); 0.0000019 mM for potato carboxypeptidase inhibitor mutant N29A/S30A (pH 7.5); 0.0000023 mM for potato carboxypeptidase inhibitor mutant H15A (pH 7.5); 0.0000035 mM for potato carboxypeptidase inhibitor mutant N29G (pH 7.5); 0.0000079 mM for potato carboxypeptidase inhibitor mutant W22A (pH 7.5); 0.0000132 mM for potato carboxypeptidase inhibitor mutant W28A (pH 7.5); 0.0000185 mM for potato carboxypeptidase inhibitor mutant F23A (pH 7.5); 0.00044 mM for potato carboxypeptidase inhibitor mutant F23A/W28A (pH 7.5)
Source tissue: commercial preparation
pH optimum: 7.5 (assay at)
Names used: CPA

Eriyamremu, G.E.; Asagba, S.O.; Onyeneke, E.C.; Adaikpoh, M.A. Changes in carboxypeptidase A, dipeptidase and Na+/K+ ATPase activities in the intestine of rats orally exposed to different doses of cadmium (2005), Biometals, 18, 1-6.
Organisms: Rattus norvegicus
Inhibitors (-): Cd2+ (about 30% inhibition in small intestine in vivo)
Specific activity: in vivo enzyme activity in presence and absence of Cd2+
Source tissue: small intestine (proximal)

Jamur, M.C.; Grodzki, A.C.; Berenstein, E.H.; Hamawy, M.M.; Siraganian, R.P.; Oliver, C. Identification and characterization of undifferentiated mast cells in mouse bone marrow (2005), Blood, 105, 4282-4289.
Organisms: Mus musculus
Protein: young male and female BALB/c mice
Source tissue: bone marrow; mast cell (from bone marrow, undifferentiated); mast cell (granulated mast cell derived from undifferentiated mast cells by treatment 2 monoclonal antibodies, mAb-AA4 and mAb-BGD6)

Fontenele-Neto, J.D.; Kalinina, E.; Feng, Y.; Fricker, L.D. Identification and distribution of mouse carboxypeptidase A-6 (2005), Brain Res. Mol. Brain Res., 137, 132-142.
Organisms: Mus musculus
Protein: Cpa6 (Q5U901) (CPA6 precursor)
Source tissue: brain; central nervous system; cerebral cortex; colon (low CPA6 expression level); dorsal root ganglion; ear; epididymis; eye; hindbrain (low expression levels in cingulate cortex, lateral septum, pontine nucleus, and inferior olivary nucleus); hippocampus; hypothalamus; tissue distribution of carboxypeptidase A-6, in situ hybridization, overview; olfactory bulb (high CPA6 expression level, enriched in the mitral and granular layers); osteoblast; skin; spleen (low CPA6 expression level); stomach; striatum
Cloning: gene Cpa6, DNA and amino acid sequence determination and analysis
Names used: carboxypeptidase A-6; CPA6

Song, J.B.; Hah, S.S.; Suh, J. Cyclen-containing inhibitors of carboxypeptidase A synthesized in search of target-selective artificial proteases (2004), Bull. Korean Chem. Soc., 25, 1703-1706.
Organisms: Bos taurus
Substrates and products: 4-chlorocinnamoyl-L-beta-phenyllactate + H2O -> 4-chlorocinnamic acid + L-beta-phenyllactate
Metals and ions: Zn2+ (required)
Inhibitors (-): (2S)-2-([hydroxy[(1R)-1-[[1-(1,4,7,10-tetraazacyclododecan-1-ylacetyl)-L-prolyl]amino]ethyl]phosphoryl]oxy)-3-phenylpropanoic acid (i.e. IPro2); (2S)-2-([hydroxy[(1R)-1-[[N-(1,4,7,10-tetraazacyclododecan-1-ylacetyl)-b-alanyl]amino]ethyl]phosphoryl]oxy)-3-phenylpropanoic acid (i.e. I-beta-Ala2); (2S)-2-([hydroxy[(1R)-1-[[N-(1,4,7,10-tetraazacyclododecan-1-ylacetyl)-L-alanyl]amino]ethyl]phosphoryl]oxy)-3-phenylpropanoic acid (i.e. IAla2); (2S)-2-([hydroxy[(1R)-1-[[N-(1,4,7,10-tetraazacyclododecan-1-ylacetyl)-L-phenylalanyl]amino]ethyl]phosphoryl]oxy)-3-phenylpropanoic acid (i.e. IPhe2); (2S)-2-([hydroxy[(1R)-1-[[N-(1,4,7,10-tetraazacyclododecan-1-ylacetyl)glycyl]amino]ethyl]phosphoryl]oxy)-3-phenylpropanoic acid (i.e. IGly2); (2S)-2-([hydroxy[(1S)-1-[[1-(1,4,7,10-tetraazacyclododecan-1-ylacetyl)-L-prolyl]amino]ethyl]phosphoryl]oxy)-3-phenylpropanoic acid (i.e. IPro1); (2S)-2-([hydroxy[(1S)-1-[[N-(1,4,7,10-tetraazacyclododecan-1-ylacetyl)-b-alanyl]amino]ethyl]phosphoryl]oxy)-3-phenylpropanoic acid (i.e. I-beta-Ala1); (2S)-2-([hydroxy[(1S)-1-[[N-(1,4,7,10-tetraazacyclododecan-1-ylacetyl)-L-alanyl]amino]ethyl]phosphoryl]oxy)-3-phenylpropanoic acid (i.e. IAla1); (2S)-2-([hydroxy[(1S)-1-[[N-(1,4,7,10-tetraazacyclododecan-1-ylacetyl)-L-phenylalanyl]amino]ethyl]phosphoryl]oxy)-3-phenylpropanoic acid (i.e. IPhe1); (2S)-2-([hydroxy[(1S)-1-[[N-(1,4,7,10-tetraazacyclododecan-1-ylacetyl)glycyl]amino]ethyl]phosphoryl]oxy)-3-phenylpropanoic acid (i.e. IGly1); (2S)-2-[(hydroxy[(1R)-1-[(1,4,7,10-tetraazacyclododecan-1-ylacetyl)amino]ethyl]phosphoryl)oxy]-3-phenylpropanoic acid (i.e. I2); (S)-2-(Hydroxy-[(S)-1-[(S)-3-methyl-2-(2-1,4,7,10tetraaza-cyclododec-1-yl-acetylamino)-pentanoylamino]-ethyl]-phosphinoyloxy)-3-phenyl-propionic acid (i.e. IIle1; i.e. IIle2); Co(II)-cyclen complex; Cu(II)-cyclen complex; hydroxyalkylphosphinyl L-beta-phenyllactate ester (binds to the active site); L-beta-Phenyllactate (product inhibition); synthesis of cyclen-containing inhibitors specific for CPA; N-(1,4,7,10-tetraazacyclododecan-1-ylacetyl)glycyl-N-[(1R)-1-[[(1S)-1-carboxy-2-phenylethoxy](hydroxy)phosphoryl]ethyl]glycinamide (i.e. IGlyGly2); N-(1,4,7,10-tetraazacyclododecan-1-ylacetyl)glycyl-N-[(1S)-1-[[(1S)-1-carboxy-2-phenylethoxy](hydroxy)phosphoryl]ethyl]glycinamide (i.e. IGlyGly1)
Ki: inhibition kinetics; 0.0000000048 mM for (2S)-2-([hydroxy[(1R)-1-[[1-(1,4,7,10-tetraazacyclododecan-1-ylacetyl)-L-prolyl]amino]ethyl]phosphoryl]oxy)-3-phenylpropanoic acid (pH 7.5, 25°C); 0.0000000084 mM for (2S)-2-([hydroxy[(1R)-1-[[N-(1,4,7,10-tetraazacyclododecan-1-ylacetyl)-L-alanyl]amino]ethyl]phosphoryl]oxy)-3-phenylpropanoic acid (pH 7.5, 25°C); 0.000000015 mM for (S)-2-(Hydroxy-[(S)-1-[(S)-3-methyl-2-(2-1,4,7,10tetraaza-cyclododec-1-yl-acetylamino)-pentanoylamino]-ethyl]-phosphinoyloxy)-3-phenyl-propionic acid (pH 7.5, 25°C); 0.000000026 mM for N-(1,4,7,10-tetraazacyclododecan-1-ylacetyl)glycyl-N-[(1R)-1-[[(1S)-1-carboxy-2-phenylethoxy](hydroxy)phosphoryl]ethyl]glycinamide (pH 7.5, 25°C); 0.000000059 mM for (2S)-2-([hydroxy[(1R)-1-[[N-(1,4,7,10-tetraazacyclododecan-1-ylacetyl)-L-phenylalanyl]amino]ethyl]phosphoryl]oxy)-3-phenylpropanoic acid (pH 7.5, 25°C); 0.000000077 mM for (2S)-2-([hydroxy[(1S)-1-[[1-(1,4,7,10-tetraazacyclododecan-1-ylacetyl)-L-prolyl]amino]ethyl]phosphoryl]oxy)-3-phenylpropanoic acid (pH 7.5, 25°C); 0.000000082 mM for (2S)-2-([hydroxy[(1R)-1-[[N-(1,4,7,10-tetraazacyclododecan-1-ylacetyl)glycyl]amino]ethyl]phosphoryl]oxy)-3-phenylpropanoic acid (pH 7.5, 25°C); 0.00000009 mM for (2S)-2-([hydroxy[(1S)-1-[[N-(1,4,7,10-tetraazacyclododecan-1-ylacetyl)-L-alanyl]amino]ethyl]phosphoryl]oxy)-3-phenylpropanoic acid (pH 7.5, 25°C); 0.00000018 mM for (2S)-2-([hydroxy[(1R)-1-[[N-(1,4,7,10-tetraazacyclododecan-1-ylacetyl)-b-alanyl]amino]ethyl]phosphoryl]oxy)-3-phenylpropanoic acid (pH 7.5, 25°C); 0.00000026 mM for (S)-2-(Hydroxy-[(S)-1-[(S)-3-methyl-2-(2-1,4,7,10tetraaza-cyclododec-1-yl-acetylamino)-pentanoylamino]-ethyl]-phosphinoyloxy)-3-phenyl-propionic acid (pH 7.5, 25°C); 0.0000009 mM for (2S)-2-[(hydroxy[(1R)-1-[(1,4,7,10-tetraazacyclododecan-1-ylacetyl)amino]ethyl]phosphoryl)oxy]-3-phenylpropanoic acid (pH 7.5, 25°C); 0.0000009 mM for (2S)-2-([hydroxy[(1S)-1-[[N-(1,4,7,10-tetraazacyclododecan-1-ylacetyl)-b-alanyl]amino]ethyl]phosphoryl]oxy)-3-phenylpropanoic acid (pH 7.5, 25°C); 0.0000021 mM for (2S)-2-([hydroxy[(1S)-1-[[N-(1,4,7,10-tetraazacyclododecan-1-ylacetyl)-L-phenylalanyl]amino]ethyl]phosphoryl]oxy)-3-phenylpropanoic acid (pH 7.5, 25°C); 0.0000032 mM for N-(1,4,7,10-tetraazacyclododecan-1-ylacetyl)glycyl-N-[(1S)-1-[[(1S)-1-carboxy-2-phenylethoxy](hydroxy)phosphoryl]ethyl]glycinamide (pH 7.5, 25°C); 0.0000042 mM for (2S)-2-([hydroxy[(1S)-1-[[N-(1,4,7,10-tetraazacyclododecan-1-ylacetyl)glycyl]amino]ethyl]phosphoryl]oxy)-3-phenylpropanoic acid (pH 7.5, 25°C)
Source tissue: commercial preparation
pH optimum: 7.5 (assay at)
Temperature optimum: 25 °C (assay at)
Storage: 0.1 mg/ml bovine serum albumin and Zn2+ stabilize the washed enzyme crystals from a commercial preparation
Application: pharmacology (construction of synthetic artificial protease with substrate selectivity for CPA as a substrate, designing of the catalyst by use of specific CPA inhibitors, the artificial catalyst can be used as drug with the target being a protein or peptide related to a disease, overview)
Names used: CPA

Reznik, S.E.; Fricker, L.D. Carboxypeptidases from A to Z: implications in embryonic development and Wnt binding (2001), Cell. Mol. Life Sci., 58, 1790-1804.
Organisms: Mammalia
Natural substrates and products: the enzyme cleaves C-terminal hydrophobic aliphatic and aromatic residues from other peptides and proteins, not of food in contrast to pancreatic CPA1 and CPA2, for destruction, presumably following the action of chymase
Metals and ions: metallocarboxypeptidase
Source tissue: mast cell
Subunits: x * 36000
Molecular weight: 36000 Da (x * 36000)
pH optimum: 7-9
Names used: mast cell-CPA; MC-CPA; the enzyme belongs to the metallocarboxypeptidase

Srivastava, A.S.; Kurokawa, T.; Suzuki, T. Molecular cloning and cDNA sequence analysis of carboxypeptidases A1, A2 and B from the Japanese flounder Paralichthys olivaceus (2003), Comp. Biochem. Physiol. B, 135, 593-599.
Organisms: Paralichthys olivaceus
Protein: CPA1 (Q8AXN4) (preprocarboxypeptidase A1; Japanese flounder, female)
Reaction and mechanism: release of a C-terminal amino acid, but little or no action with -Asp, -Glu, -Arg, -Lys or -Pro (residues Glu270 and Arg127 are important for activity, the catalytic triad consists of Ile275, Tyr248, and Ala250, residues at positions 202, 254, and 268 are important for substrate specificity)
Metals and ions: Zn2+ (zinc-metallopeptidase, binding residues are H69, E72, and H196)
Activators (+): the triad for binding of the activation peptide consists of Asp, Phe, and Trp residues
Source tissue: intestine; pancreas
Post-translational modification: proteolytic modification (the proCPA1 is activated by proteoltyic cleavage)
pI: 8.75 (sequence calculation)
Cloning: DNA and amino acid sequence determination and analysis of the preproenzyme, phylogenetic analysis
Names used: CPA1

Ote, M.; Mita, K.; Kawasaki, H.; Daimon, T.; Kobayashi, M.; Shimada, T. Identification of molting fluid carboxypeptidase A (MF-CPA) in Bombyx mori (2005), Comp. Biochem. Physiol. B, 141B, 314-322.
Organisms: Bombyx mori
Protein: MF-CPA (Q60F93) (MF-CPA)
Localisation: extracellular (molting fluid)
Source tissue: epithelium (during molting periods); molting fluid; expression analysis during pupal ecdysis, overview; wing disc (the enzyme expression is induced during pupal ecdysis)
Post-translational modification: proteolytic modification (the enzyme is secreted as zymogen and processed in the molting fluid)
Cloning: gene MF-CPA, phylogenetic analysis of the molting fluid carboxypeptidase A, expression analysis during development
Names used: MF-CPA; molting fluid carboxypeptidase A

Kim, D.H. Chemistry-based design of inhibitors for carboxypeptidase A (2004), Curr. Top. Med. Chem., 4, 1217-1226.
Organisms: Bos taurus
Reaction and mechanism: release of a C-terminal amino acid, but little or no action with -Asp, -Glu, -Arg, -Lys or -Pro (catalytic mechanism involving the Zn2+ ion and residue Glu270 with ester or protein substrates, the tetrahydrate transition state is stabilized by Arg127, overview)
Metals and ions: Zn2+ (zinc metalloprotease)
Inhibitors (-): (R)-2-benzyl-3-(4-methoxybenzoyl)propanoic acid (a ketoester substrate analogue); rational design of mechanism-based irreversible enzyme inhibitors, inhibition mechanism, overview; N-(3-chloropropionyl)-L-phenylalanine
Ki: inhibition kinetics
Crystal structure: crystal structure analysis
Application: analysis (the enzyme serves as model enzyme for design of specific inhibiors for zinc proteases); drug development (the enzyme serves as model enzyme for design of specific inhibiors for zinc proteases)
Names used: CPA

Montesdeoca, M.; Lobo, M.G.; Casanas, N.; Camero, A.; Castanera, P.; Ortego, F. Partial characterization of the proteolytic enzymes in the gut of the banana weevil, Cosmopolites sordidus, and effects of soybean Kunitz trypsin inhibitor on larval performance (2005), Entomol. Exp. Appl., 116, 227-236.
Organisms: Cosmopolites sordidus
Protein: banana weevil
Substrates and products: hippuryl-DL-phenylalanine + H2O -> hippuric acid + DL-phenylalanine
Inhibitors (-): 1,10-phenanthroline (complete inhibition at 1 mM); CdCl2 (55% inhibition at 1 mM); CuCl2 (complete inhibition at 1 mM); DTT (52% inhibition at 1 mM); EDTA (86% inhibition at 1 mM); no or poor inhibition by soybean Kunitz trypsin inhibitor, E64, leupeptin, chymostatin, pepstatin A, N-tosyl-L-lysine chloromethyl ketone, N-tosyl-L-phenylalanine chloromethyl ketone, iodoacetic acid; potato tuber carboxypeptidase inhibitor (95% inhibition at 0.001 mM)
Specific activity: activity in gut sections; 0.0064 µmol/min/mg (gut extract)
Source tissue: gut (evenly distributed activity in the anterior and middle sections, but almost no activity in the posterior section); larva
pH optimum: 6.5
Temperature optimum: 30 °C (assay at)
Names used: carboxypeptidase A-like activity

Wang, P.; Li, G.; Kain, W. Characterization and cDNA cloning of midgut carboxypeptidases from Trichoplusia ni (2004), Insect Biochem. Mol. Biol., 34, 831-843.
Organisms: Trichoplusia ni
Activators (+): Soybean trypsin inhibitor (leads to increased carboxypeptidase activity in larval midgut)
Inhibitors (-): 1,10-phenanthroline; feeding of the laravae on broccoli foliage reduces the enzyme activity in the midgut; potato carboxypeptidase inhibitor
Source tissue: larva; midgut (larval)
Post-translational modification: proteolytic modification (the enzyme is produced as secreted pro-enzyme)
pH optimum: 8-8.5
Cloning: DNA and amino acid sequence determination and analysis of midgut carboxypeptidase A

Liu, X.; Fellers, J.P.; Zhu, Y.C.; Mutti, N.S.; El-Bouhssini, M.; Chen, M.S. Cloning and characterization of cDNAS encoding carboxypeptidase-like proteins from the gut of Hessian fly larvae Mayetiola destructor (Say) (2006), Insect Biochem. Mol. Biol., 36, 665-673.
Organisms: Mayetiola destructor
Protein: Q0QWG2, Q0QWG3, Q0QWG4, Q0QWG5, Q0QWG6, Q0QWG7 (Q0QWG2: MDCP-A2; Q0QWG3: MDCP-A1e; Q0QWG4: MDCP-A1d; Q0QWG5: MDCP-A1c; Q0QWG6: MDCP-A1b; Q0QWG7: MDCP-A1a)
Substrates and products: N-(3-[2-furyl]acryloyl)-Phe-Phe + H2O -> ? (substrate of carboxypeptidase activity assay)
Source tissue: gut; salivary gland
Molecular weight: 47570 Da (theoretical molecular mass MDCP-A2); 47790 Da (theoretical molecular mass MDCP-A1d); 47820 Da (theoretical molecular mass MDCP-A1a); 47850 Da (theoretical molecular mass MDCP-A1e); 47890 Da (theoretical molecular mass MDCP-A1b); 47890 Da (theoretical molecular mass MDCP-A1c)
pH optimum: 8 (carboxypeptidase activity assay)
Temperature optimum: 30 °C (carboxypeptidase activity assay)
pI: 5.15 (theoretical pI value MDCP-A1b); 5.15 (theoretical pI value MDCP-A1c); 5.22 (theoretical pI value MDCP-A1a); 5.22 (theoretical pI value MDCP-A1e); 5.29 (theoretical pI value MDCP-A1d); 6.46 (theoretical pI value MDCP-A2)
Cloning: a cDNA library is constructed using the SMART cDNA construction kit, the PCR fragments are cloned directly into plasmid pCR2.1-TOPO
Purification: proteins were extracted from larvae and pupae of the insect, and adult flies
Names used: carboxypeptidase A1; carboxypeptidase A2; MDCP-A1; MDCP-A2

Deckert, P.M.; Bornmann, W.G.; Ritter, G.; Williams, C.; Franke, J.; Keilholz, U.; Thiel, E.; Old, L.J.; Bertino, J.R.; Welt, S. Specific tumour localisation of a huA33 antibody-carboxypeptidase A conjugate and activation of methotrexate-phenylalanine (2004), Int. J. Oncol., 24, 1289-1295.
Organisms: Homo sapiens
Natural substrates and products: methotrexate-phenylalanine + H2O -> methotrexate + phenylalanine (prodrug activation in SW122 cells)
Substrates and products: methotrexate-phenylalanine + H2O -> methotrexate + phenylalanine
Source tissue: SW-1222 cell (antigen A33-prositive colon carcinoma cell line)
Application: medicine (evaluation of an antibody-directed enzyme-prodrug therapy for anticancer treatment using the A33 antigen, the enzyme, and methotrexate-phenylalanine as prodrug, overview)
Names used: CPA

Henningsson, F.; Yamamoto, K.; Saftig, P.; Reinheckel, T.; Peters, C.; Knight, S.D.; Pejler, G. A role for cathepsin E in the processing of mast-cell carboxypeptidase A (2005), J. Cell Sci., 118, 2035-2042.
Organisms: Mus musculus
Protein: cathepsin B or E deficient mice strains backcrossed into C57BL/6 mice
Localisation: extracellular; secretory granule
Source tissue: mast cell (peritoneal, cathepsin B or E deficient)
Post-translational modification: glycoprotein; proteolytic modification (the mast cell CPA is activated by proteolytic cleavage of the pro-enzyme by cathepsins B, L, D, and E, overview)
Cloning: expression of His-tagged pro-enzyme in Escherichia coli and in HEK293 cells also expressing the Epstein Barr virus nuclear antigen 1, induction by A23187
Names used: mast cell CPA; mast-cell carboxypeptidase A

Wentland, M.P.; Raza, S.; Gao, Y. 96-well plate colorimetric assay for Ki determination of (+-)-2-benzylsuccinic acid, an inhibitor of carboxypeptidase A: a laboratory experiment in drug discovery (2004), J. Chem. Educ., 81, 398-400.
Organisms: Mammalia
Substrates and products: Ac-Phe-ThiaPhe + H2O -> Phe + ThiaPhe; the enzyme cleaves dipeptides or single amino acids from the C-terminus of polypeptides
Metals and ions: Zn2+ (zinc-metallopeptidase)
Inhibitors (-): (+-)-2-benzylsuccinic acid
Ki: 0.0011 mM for (+-)-2-benzylsuccinic acid
KM: 0.22 mM for Ac-Phe-ThiaPhe
Source tissue: pancreas
Names used: CPA

Reynolds, D.S.; Gurley, D.S.; Austen, K.F. Cloning and characterization of the novel gene for mast cell carboxypeptidase A (1992), J. Clin. Invest., 89, 273-282.
Organisms: Homo sapiens
Protein: CPA3 (P15088)
Substrates and products: the enzyme is a secretory granule metalloexopeptidase, MC-CPA is unique among carboxypeptidases inthaving a CPA-like substrate-binding pocket and enzymatic activity despite overall protein and gene structures more similar to CPB
Metals and ions: Zn2+ (zinc metallopeptidase, binding site)
Localisation: secretory granule
Source tissue: HL-60 cell (low expression level); KG-1 cell (low expression level); lung (high expression level); lung (high expression level, dispersed lung cells enriched for mast cells); mast cell; MC-CPA expression analysis, overview; skin (low expression level)
Cloning: DNA and amino acid sequence determination and analysis, the gene contains 11 exons and is located on chromosome 3, genetic organization, phylogenetic analysis
Application: analysis (the enzyme can serve as specific molecular maker for mast cells amongst normal hematopoietic cell populations)
Names used: Carboxypeptidase A3; CPA3; mast cell carboxypeptidase A; MC-CPA

Arolas, J.L.; Popowicz, G.M.; Lorenzo, J.; Sommerhoff, C.P.; Huber, R.; Aviles, F.X.; Holak, T.A. The three-dimensional structures of tick carboxypeptidase inhibitor in complex with A/B carboxypeptidases reveal a novel double-headed binding mode (2005), J. Mol. Biol., 350, 489-498.
Organisms: Bos taurus
Protein: CPA1 (P00730)
Inhibitors (-): tick carboxypeptidase inhibitor (i.e. TCI, a 75 amino acid, two-domain protein from the blood-sucking tick Rhipcephalus bursa, recombinantly expressed in Escherichia coli and purified, three-dimensional structure of the enzyme-inhibitor protein complex, inhibitor binding and inhibition mechanism, overview)
Crystal structure: purified enzyme in complex with the tick carboxypeptidase inhibitor, X-ray diffraction structure determination and analysis at 1.7 A resolution, comparison to the structure of unligated enzyme PDB code 1M4L, overview
Application: drug development (the enzyme is a target for drug development for biotechnological and biomedical applications)
Names used: CPA

Arolas, J.L.; Popowicz, G.M.; Bronsoms, S.; Aviles, F.X.; Huber, R.; Holak, T.A.; Ventura, S. Study of a major intermediate in the oxidative folding of leech carboxypeptidase inhibitor: contribution of the fourth disulfide bond (2005), J. Mol. Biol., 352, 961-975.
Organisms: Bos taurus
Inhibitors (-): leech carboxypeptidase inhibitor (LCI, tight-binding, competitive inhibition, the inhibitor contains four disulfide bonds, biding structure with CPA, oxidative folding pathway and intermediate of wild-type and mutant C19A/C43A mutant, determination of thermodynamics and conformational stability of wild-type and mutant enzymes at pH 8.4/high concentration of DTT, overview)
Subunits: structure analysis of enzyme in complex with leech carboxypeptidase inhibitor
Crystal structure: enzyme in complex with leech carboxypeptidase inhibitor, complexing in 50 mM Tris-HCl, pH 7.5, and 100 mM NaCl, at 20°C, complex purification by gel filtration, crystallization by mixing of equal volumes of protein, containing 10-12 mg/ml protein, and reservoir solutions, the latter containing 1.5 M lithium sulfate monohydrate and 100 mM Tris, pH 8.5, sitting drop vapour diffusion method, X-ray diffraction structure determination and analysis at 2.2 A resolution
Names used: CPA